Pathway figure: Targeting the Hippo pathway in heart repair
Paper: Targeting the Hippo pathway in heart repair. Fansen Meng, et al. Cardiovasc Res. 2022 Jul;118(11):2402-2414. PMC9400419, F1
Text mining of the figure suggests these Homo sapiens genes: SAV1, MST1, LATS1, LATS2

Caption: The regulation of core components in the Hippo pathway. The Hippo pathway is regulated by diverse cellular signals, such as cell junctions and polarity, G protein-coupled receptor signalling, mechanical cues, and ECM homeostasis. Protein kinase MST1/2 is activated by upstream signalling or binding to RASSF1A, and then phosphorylates and activates LATS1/2 together with its adaptor protein SAV1. Interacting with MOB1, active LATS1/2 phosphorylates YAP/TAZ and promotes their degradation or interacting with 14-3-3. Unphosphorylated YAP/TAZ translocates into nucleus and interacts with transcription factors, such as TEAD to regulate gene expression that promotes cell proliferation and survival.
